EC 1.2.1.36: retinal dehydrogenase (BRENDA) (part 2 of 6)

Substrates and products (continued):
- retinal + NAD+ + H2O -> retinoate + NADH + 2 H+; Mus musculus [Thangavelu 2019]
- retinal + NAD+ + H2O -> retinoate + NADH + H+; Rattus norvegicus [Kern 2007, Fujiwara 2009]
- retinal + NAD+ + H2O -> retinoate + NADH + H+ (conversion from retinal catalyzed by retinal dehydrogenase on a polyvinylidene difluoride membrane can be directly observed using laser desorption ionization time of flight mass spectrometry (LDI-TOF MS) after separation and blotting onto the membrane under non-denaturing conditions); Mus musculus [Shimazaki 2007]
- retinal + NAD+ + H2O -> retinoic acid + NADH; Xenopus laevis [Yamauchi 2002]
- retinal + NAD+ + H2O -> retinoic acid + NADH + H+; Xenopus laevis, Homo sapiens [Rahman 2006, Marchitti 2007]
- retinol + NAD+ + H2O -> ? + NADH + H+; Homo sapiens, Rattus norvegicus [Bchini 2013a]
- retinol + NAD+ + H2O -> all-trans-retinoic acid + NADH + H+; Rattus norvegicus [Wang 2011]

Cofactors:
- the nicotinamide moieties of NAD+ and NADP+ directly interact with the conserved catalytic residues Cys300 and Glu266, and binding causes concerted conformational changes. Flexible cofactor-binding pocket of BcALDH. Cofactor-enzyme binding structure analysis, overview; Bacillus cereus [Jung 2017]
- FAD (metalloflavoprotein, reaction rate is maximal with FAD); Rattus norvegicus [Moffa 1970]
- NAD+; Rattus norvegicus, Mus musculus, Xenopus laevis, Homo sapiens, Gallus gallus, Bacillus cereus [Leo 1989, Gagnon 2002, Mey 2003, Gagnon 2003, Duester 2003, Yamauchi 2002, Sladek 2003, Montplaisir 2002, BRENDA reference 656159, Bordelon 2004, Moreb 2005, Dupe 2003, Rahman 2006, Alnouti 2008, Sima 2009, Elizondo 2009, Fujiwara 2009, Bchini 2013a, Wang 2011, Bchini 2013b, Zhang 2015, Ito 2014, Ma 2020, BRENDA reference 762796, Bui 2021]
- NAD+; further papers [Jimenez 2019, Farazuddin 2019, Jung 2017, Thangavelu 2019, Buchman 2017, Wang 2017, Park 2017, BRENDA reference 763752]
- NAD+ (NAD+ dependent); Rattus norvegicus [Labrecque 1993]
- NAD+ (cofactor is bound in the hydride transfer position in all four monomers); Elephantulus edwardii [Bateman 2003]
- NAD+ (reaction is NAD+ dependent, rather than NADP+ dependent); Rattus norvegicus [Penzes 1997]
- NAD+ (reaction rate is maximal with NAD+, stimulation by NAD+ reversed by direct addition of NADH); Rattus norvegicus [Moffa 1970]
- NAD+ (required); Homo sapiens [Marchitti 2007]
- NADH; Rattus norvegicus, Mus musculus, Taeniopygia guttata, Homo sapiens [Everts 2005, Graham 2006, Fujiwara 2006, Molotkov 2005, Vermot 2005, Ribes 2006, Huq 2006, Kim 2005, Ruehl 2006, Belyaeva 2008]
- NADP+; Bacillus cereus [Jung 2017]
- NADPH (prefers NADPH to NADH as a cofactor); Homo sapiens [Belyaeva 2008]

Metals and ions:
- Fe2+ (reaction rate is maximal with Fe2+); Rattus norvegicus [Moffa 1970]
- Iron (metalloprotein, approximately 2 mol of iron per mol of enzyme); Rattus norvegicus [Moffa 1970]
- Mg2+ (30 mM used in assay conditions); Homo sapiens [BRENDA reference 763752]
- Mg2+ (Mg2+ activates 13-cis retinal oxidation by isoform RALDH4 by 3fold, does not significantly influence 9-cis retinal oxidation, and slightly activates isoform RALDH3 activity, owever, magnesium at lower concentration has no effect on RALDH4 activity); Mus musculus [Sima 2009]
- Mg2+ (activity is slightly activated by magnesium at higher concentrations); Mus musculus [Sima 2009]
- Mg2+ (magnesium dramatically activated 13-cis retinal oxidation without significantly affecting 9-cis retinal oxidation); Mus musculus [Sima 2009]
- Mg2+ (required); Homo sapiens [Jimenez 2019]
- Mg2+ (stimulate the type-2 isozyme by 40% at 2 mM MgCl2); Mus musculus [Gagnon 2002]
- Mg2+ (the presence of 1 mM magnesium ions significantly increases the activity for the natural substrate retinal of isoform RALDH3); Homo sapiens [Bui 2021]
- MgCl2 (40% stimulation of enzyme activity with 2 mM MgCl2); Mus musculus [Gagnon 2002]
- MgCl2 (promotes the GSH/DHLA-dependent NAD+-reduction activity in a dose-dependent manner. Mg2+ exerts separate effects on the GSH/DHLA-dependent NAD+-reduction activity and the aldehyde-dehydrogenase activity of ALDH1A1); Homo sapiens [Wang 2017]

Activators (+):
- 22(R)-hydroxy cholesterol elevates significantly the RALDH2 mRNA level in H2.35 cells; Mus musculus [Huq 2006]
- an oil-in-water nanoemulsion adjuvant activates the enzyme via MyD88 dependent pathways in dendritic cells; Mus musculus [Farazuddin 2019]
- dexamethasone, little effect on RALDH expression; Mus musculus [Huq 2006]
- oxysterols, cholesterol metabolites, induce the RALDH1 gene via upregulation of sterol regulatory element binding protein-1c, SREBP-1c; Mus musculus [Huq 2006]
- oxysterols, cholesterol metabolites, induce the RALDH2 gene via upregulation of sterol regulatory element binding protein-1c, SREBP-1c; Mus musculus [Huq 2006]
- spinal cord injury results in a significant rise in RALDH2 protein expression that is accounted for by an increase of this enzyme in meninges, blood vessels and a subpopulation of NG2-positive cells; Rattus norvegicus [Kern 2007]
- transfection of transcription factor Tbx5 does not significantly alter the distribution of RALDH-1; Gallus gallus [Golz 2008]
- transfection of transcription factor cVax/Vax2 causes an ectopic expression of RALDH-3 in the dorsal retina. Transfection of transcription factor Tbx5 does not significantly alter the distribution of RALDH-3; Gallus gallus [Golz 2008]
- upregulated in response to allergic stimulation in the airway epithelium; Mus musculus [Goswami 2009]
- 7-(2-oxopropoxy)-2H-1-benzopyran-2-one (activates by 6% at 0.01 mM); Homo sapiens [Buchman 2017]
- apoCRABP (stimulates retinoic acid synthesis by about 30-50%); Rattus norvegicus [el Akawi 1994]
- cholecalciferol (0.2 mM, activation to 136% of the control); Xenopus laevis [Yamauchi 2002]
- cholesterol; Mus musculus [Huq 2006]
- CRBP (enzyme recognizes retinal as substrate in presence of CRBP); Rattus norvegicus [Penzes 1997]
- CRBP (facilitates conversion of retinal into retinoic acid); Rattus norvegicus [Posch 1992]
- dithiothreitol; Homo sapiens [Belyaeva 2008]
- estrogen (expression of Raldh2 is rapidly induced by stromal cells); Mus musculus [Ruehl 2006]
- glutathione; Homo sapiens [Belyaeva 2008]
- glutathione (reduced form, reaction rate is maximal, with reduced glutathione); Rattus norvegicus [Moffa 1970]

Inhibitors (-):
- [(5E)-2,4-dioxo-5-([4-[(4-oxo-3-phenyl-3,4-dihydroquinazolin-2-yl)methoxy]phenyl]methylidene)-1,3-thiazolidin-3-yl]acetic acid, a 2,4-thiazolidinedione-3-acetic acid derivative, is inactive as inhibitor; no inhibition of ALDH1A1 by [3-benzyl-5-(4-chlorophenyl)-1-oxopyrimido[4,5-c]quinolin-2(1H)-yl]acetic acid; Homo sapiens [Jimenez 2019]
- all-trans-retinol and chloral hydrate do not inhibit enzyme reaction; Mus musculus [Gagnon 2002]
- beta-ionone has no effect on isoform RALDH3 activity; Mus musculus [Sima 2009]
- if dithiothreitol is omitted from the elution buffer during RDH13-His6 purification, the purified enzyme has a very low activity, but can be reactivated by the addition of dithiothreitol. Becomes partially inactivated after 20 min of incubation at 37°C. Not inhibited at 0.05 mM by nonanal, 6-cis-nonenal and 2-trans-nonenal, glyceraldehyde and acetoacetyl-coenzyme A, taurocholic acid, 25-hydroxycholesterol and 25-nor-5-cholesten-3-ol-25b-one; Homo sapiens [Belyaeva 2008]
- inhibition of the aldehyde dehydrogenase 1/2 family by psoralen and coumarin derivatives, structure-function relationships, overview. Poor or no inhibition by daidzin, methyl 2-[(4-methyl-2-oxo-2H-1-benzopyran-7-yl)oxy]propanoate, 2-[(4-methyl-2-oxo-2H-1-benzopyran-7-yl)oxy]propanoic acid, 3-(7-hydroxy-4-methyl-2-oxo-2H-1-benzopyran-3-yl)propanoic acid, and 6-bromo-3-[(1E)-N-hydroxyethanimidoyl]-2H-1-benzopyran-2-one; inhibition of the aldehyde dehydrogenase 1/2 family by psoralen and coumarin derivatives, structure-function relationships, overview. Poor or no inhibition by daidzin, methyl 2-[(4-methyl-2-oxo-2H-1-benzopyran-7-yl)oxy]propanoate, 9,10-dimethyl-1,2,3,4-tetrahydro-5H-6,8-dioxacyclopenta[b]phenanthren-5-one, and 7-(diethylamino)-4-methyl-2H-1-benzopyran-2-one; inhibition of the aldehyde dehydrogenase 1/2 family by psoralen and coumarin derivatives, structure-function relationships, overview. Poor or no inhibition by methyl 2-[(4-methyl-2-oxo-2H-1-benzopyran-7-yl)oxy]propanoate, 7-(diethylamino)-4-methyl-2H-1-benzopyran-2-one, and 6-bromo-3-[(1E)-N-hydroxyethanimidoyl]-2H-1-benzopyran-2-one; Homo sapiens [Buchman 2017]
- not inhibited by trans-anethole; not inhibited by trans-anethole; not inhibited by trans-anethole; Homo sapiens [Bui 2021]
- transfection of transcription factor cVax/Vax2 completely abolishes the spatial expression pattern of the retinoic acid synthesizing enzyme RALDH-1; Gallus gallus [Golz 2008]
- 1-(6-fluoro-3-(4-(methylsulfonyl)piperazine-1-carbonyl)-quinolin-4-yl)-4-phenylpiperidine-4-carbonitrile i.e. NCT-505; Homo sapiens [Ma 2020]
- 2,3,5,6,9-pentamethyl-7H-furo[3,2-g][1]benzopyran-7-one (21.6% inhibition at 0.01 mM); Homo sapiens [Buchman 2017]
- 2,3,5,6-tetramethyl-7H-furo[3,2-g][1]benzopyran-7-one (9.5% inhibition at 0.01 mM); Homo sapiens [Buchman 2017]
- 2,3,5-trimethyl-6-[3-oxo-3-(piperidin-1-yl)propyl]-7H-furo[3,2-g][1]benzopyran-7-one (91.3% inhibition at 0.01 mM); Homo sapiens [Buchman 2017]
- 2,3,5-trimethyl-6-propyl-7H-furo[3,2-g][1]benzopyran-7-one (63.7% inhibition at 0.01 mM); Homo sapiens [Buchman 2017]
- 2,3-dimethyl-5-propyl-7H-furo[3,2-g][1]benzopyran-7-one (25.9% inhibition at 0.01 mM); Homo sapiens [Buchman 2017]
- 2-(4-(4-ethylbenzoyl)piperazin-1-yl)-N-(1,3-dimethyl-2,4-dioxo-1,2,3,4-tetrahydropyrimidin-5-yl)-N-(3-methylbut-2-en-1-yl)acetamide 16.79% inhibition at 0.01 mM at pH 7.5, 25°C; Homo sapiens [Ma 2020]
- 2-(4-(4-isopropylbenzoyl)piperazin-1-yl)-N-(1,3-dimethyl-2,4-dioxo-1,2,3,4-tetrahydropyrimidin-5-yl)-N-(3-methylbut-2-en-1-yl)acetamide 14.47% inhibition at 0.01 mM at pH 7.5, 25°C; Homo sapiens [Ma 2020]
- 2-(4-(4-methoxybenzoyl)piperazin-1-yl)-N-(1,3-dimethyl-2,4-dioxo-1,2,3,4-tetrahydropyrimidin-5-yl)-N-(3-methylbut-2-en-1-yl)acetamide 29.37% inhibition at 0.01 mM at pH 7.5, 25°C; Homo sapiens [Ma 2020]
- 2-(4-(4-methylbenzoyl)piperazin-1-yl)-N-(1,3-dimethyl-2,4-dioxo-1,2,3,4-tetrahydropyrimidin-5-yl)-N-(3-methylbut-2-en-1-yl)acetamide 8.5% inhibition at 0.01 mM at pH 7.5, 25°C; Homo sapiens [Ma 2020]
- 2-[(4-methyl-2-oxo-2H-1-benzopyran-7-yl)oxy]-N-phenylacetamide (50.4% inhibition at 0.01 mM); Homo sapiens [Buchman 2017]
- 2-[(4-methyl-2-oxo-2H-1-benzopyran-7-yl)oxy]acetamide (71.5% inhibition at 0.01 mM); Homo sapiens [Buchman 2017]
- 2-Iodoacetamide (slight); Rattus norvegicus [Moffa 1970]
- 2H-furo[2,3-h][1]benzopyran-2-one (39.0% inhibition at 0.01 mM); Homo sapiens [Buchman 2017]
- 3,3',5-tri-iodothyronine; Mus musculus [Graham 2006]
- 3,3',5-Triiodothyroacetic acid (0.001 mM, 60% inhibition); Xenopus laevis [Yamauchi 2002]
- 3,4,10-trimethyl-2H,6H-benzo[1,2-b:5,4-b']dipyran-2,6-dione (32.6% inhibition at 0.01 mM); Homo sapiens [Buchman 2017]
- 3,4,8,9-tetramethyl-7H-furo[2,3-f][1]benzopyran-7-one (38.5% inhibition at 0.01 mM); Homo sapiens [Buchman 2017]
- 3,4-dimethyl-6,7,8,9-tetrahydro-2H-[1]benzofuro[3,2-g][1]benzopyran-2-one (35.7% inhibition at 0.01 mM); Homo sapiens [Buchman 2017]
- 3,5-dimethyl-6-propyl-7H-furo[3,2-g][1]benzopyran-7-one (51.4% inhibition at 0.01 mM); Homo sapiens [Buchman 2017]
- 3-(4-(4-(trifluoromethyl)benzoyl)piperazin-1-yl)-N-(1,3-dimethyl-2,4-dioxo-1,2,3,4-tetrahydropyrimidin-5-yl)-N-(3-methylbut-2-en-1-yl)propanamide 3.86 % inhibition at 0.01 mM at pH 7.5, 25°C; Homo sapiens [Ma 2020]
- 3-(4-(4-bromobenzoyl)piperazin-1-yl)-N-(1,3-dimethyl-2,4-dioxo-1,2,3,4-tetrahydropyrimidin-5-yl)-N-(3-methylbut-2-en-1-yl)propanamide 24.42% inhibition at 0.01 mM at pH 7.5, 25°C; Homo sapiens [Ma 2020]
- 3-(4-(4-chlorobenzoyl)piperazin-1-yl)-N-(1,3-dimethyl-2,4-dioxo-1,2,3,4-tetrahydropyrimidin-5-yl)-N-(3-methylbut-2-en-1-yl)propanamide 37.43% inhibition at 0.01 mM at pH 7.5, 25°C; Homo sapiens [Ma 2020]
- 3-(4-(4-cyanobenzoyl)piperazin-1-yl)-N-(1,3-dimethyl-2,4-dioxo-1,2,3,4-tetrahydropyrimidin-5-yl)-N-(3-methylbut-2-en-1-yl)propanamide 24.52% inhibition at 0.01 mM at pH 7.5, 25°C; Homo sapiens [Ma 2020]
- 3-(4-(4-ethylbenzoyl)piperazin-1-yl)-N-(1,3-dimethyl-2,4-dioxo-1,2,3,4-tetrahydropyrimidin-5-yl)-N-(3-methylbut-2-en-1-yl)propanamide 68.27% inhibition at 0.01 mM at pH 7.5, 25°C; Homo sapiens [Ma 2020]
- 3-(4-(4-fluorobenzoyl)piperazin-1-yl)-N-(1,3-dimethyl-2,4-dioxo-1,2,3,4-tetrahydropyrimidin-5-yl)-N-(3-methylbut-2-en-1-yl)propanamide 31.19% inhibition at 0.01 mM at pH 7.5, 25°C; Homo sapiens [Ma 2020]
- 3-(4-(4-isopropylbenzoyl)piperazin-1-yl)-N-(1,3-dimethyl-2,4-dioxo-1,2,3,4-tetrahydropyrimidin-5-yl)-N-(3-methylbut-2-en-1-yl)propanamide 77.15% inhibition at 0.01 mM at pH 7.5, 25°C; Homo sapiens [Ma 2020]
- 3-(4-(4-methoxybenzoyl)piperazin-1-yl)-N-(1,3-dimethyl-2,4-dioxo-1,2,3,4-tetrahydropyrimidin-5-yl)-N-(3-methylbut-2-en-1-yl)propanamide 60.51% inhibition at 0.01 mM at pH 7.5, 25°C; Homo sapiens [Ma 2020]
- 3-(4-(4-methylbenzoyl)piperazin-1-yl)-N-(1,3-dimethyl-2,4-dioxo-1,2,3,4-tetrahydropyrimidin-5-yl)-N-(3-methylbut-2-en-1-yl)propanamide 47.31% inhibition at 0.01 mM at pH 7.5, 25°C; Homo sapiens [Ma 2020]
- 3-(4-(4-nitrobenzoyl)piperazin-1-yl)-N-(1,3-dimethyl-2,4-dioxo-1,2,3,4-tetrahydropyrimidin-5-yl)-N-(3-methylbut-2-en-1-yl)propanamide 28.33% inhibition at 0.01 mM at pH 7.5, 25°C; Homo sapiens [Ma 2020]
- 3-(4-(cyclopropanecarbonyl)piperazin-1-yl)-N-(1,3-dimethyl-2,4-dioxo-1,2,3,4-tetrahydropyrimidin-5-yl)-N-(3-methylbut-2-en-1-yl)propanamide 0.05% inhibition at 0.01 mM at pH 7.5, 25°C; Homo sapiens [Ma 2020]
- 3-(4-(furan-2-carbonyl)piperazin-1-yl)-N-(1,3-dimethyl-2,4-dioxo-1,2,3,4-tetrahydropyrimidin-5-yl)-N-(3-methylbut-2-en-1-yl)propanamide 9.44% inhibition at 0.01 mM at pH 7.5, 25°C; Homo sapiens [Ma 2020]
- 3-(4-benzoylpiperazin-1-yl)-N-(1,3-dimethyl-2,4-dioxo-1,2,3,4-tetrahydropyrimidin-5-yl)-N-(3-methylbut-2-en-1-yl)propanamide 39.23% inhibition at 0.01 mM at pH 7.5, 25°C at pH 7.5, 25°C; Homo sapiens [Ma 2020]
- 3-(4-isonicotinoylpiperazin-1-yl)-N-(1,3-dimethyl-2,4-dioxo-1,2,3,4-tetrahydropyrimidin-5-yl)-N-(3-methylbut-2-en-1-yl)propanamide 36.65% inhibition at 0.01 mM at pH 7.5, 25°C; Homo sapiens [Ma 2020]
- 3-(4-nicotinoylpiperazin-1-yl)-N-(1,3-dimethyl-2,4-dioxo-1,2,3,4-tetrahydropyrimidin-5-yl)-N-(3-methylbut-2-en-1-yl)propanamide 30.95% inhibition at 0.01 mM at pH 7.5, 25°C; Homo sapiens [Ma 2020]
- 3-(benzo[d][1,3]dioxole-5-carbonyl)piperazin-1-yl)-N-(1,3-dimethyl-2,4-dioxo-1,2,3,4-tetrahydropyrimidin-5-yl)-N-(3-methylbut-2-en-1-yl)propanamide 35.93% inhibition at 0.01 mM at pH 7.5, 25°C; Homo sapiens [Ma 2020]
- 3-[(3-oxobutan-2-yl)oxy]-6H-dibenzo[b,d]pyran-6-one (41.3% inhibition at 0.01 mM); Homo sapiens [Buchman 2017]
- 3-[4-(furan-2-carbonyl)piperazin-1-yl]-N-(3-methylbut-2-en-1-yl)-N-(4-methyl-2-oxo-2H-1-benzopyran-7-yl)propanamide; Homo sapiens [Ma 2020]
- 3-benzyl-4-methyl-2-oxo-2H-1-benzopyran-7-yl methanesulfonate (75.4% inhibition at 0.01 mM); Homo sapiens [Buchman 2017]
- 3-tert-butyl-5,6-dimethyl-7H-furo[3,2-g][1]benzopyran-7-one (5.5% inhibition at 0.01 mM); Homo sapiens [Buchman 2017]
- 4-(1,3-dihydro-2H-isoindol-2-yl)benzaldehyde; Homo sapiens [Bui 2021]
- 4-(4-(4-ethylbenzoyl)piperazin-1-yl)-N-(1,3-dimethyl-2,4-dioxo-1,2,3,4-tetrahydropyrimidin-5-yl)-N-(3-methylbut-2-en-1-yl)acetamide 27.23% inhibition at 0.01 mM at pH 7.5, 25°C; Homo sapiens [Ma 2020]
- 4-(4-(4-isopropylbenzoyl)piperazin-1-yl)-N-(1,3-dimethyl-2,4-dioxo-1,2,3,4-tetrahydropyrimidin-5-yl)-N-(3-methylbut-2-en-1-yl)acetamide 33.01% inhibition at 0.01 mM at pH 7.5, 25°C; Homo sapiens [Ma 2020]
- 4-(4-(4-methoxybenzoyl)piperazin-1-yl)-N-(1,3-dimethyl-2,4-dioxo-1,2,3,4-tetrahydropyrimidin-5-yl)-N-(3-methylbut-2-en-1-yl)acetamide 13.10% inhibition at 0.01 mM at pH 7.5, 25°C; Homo sapiens [Ma 2020]
- 4-(4-(4-methylbenzoyl)piperazin-1-yl)-N-(1,3-dimethyl-2,4-dioxo-1,2,3,4-tetrahydropyrimidin-5-yl)-N-(3-methylbut-2-en-1-yl)acetamide 32.19% inhibition at 0.01 mM at pH 7.5, 25°C; Homo sapiens [Ma 2020]
- 4-biphenyl carboxylic acid (90% inhibition at 0.1 mM in cell culture in vivo, leads to posterolateral defects in the diaphragm in vivo); Rattus norvegicus [Mey 2003]
- 4-diethylaminobenzaldehyde (partial inhibition); Xenopus laevis [Kot-Leibovich 2009]
- 4-dimethylamino-4-methyl-pent-2-ynthioic acid S-methyl ester; Homo sapiens [Bui 2021]
- 4-methyl-7-(2-oxo-2-phenylethoxy)-2H-1-benzopyran-2-one (71.0% inhibition at 0.01 mM); Homo sapiens [Buchman 2017]
- 4-methyl-7-(2-oxopropoxy)-2H-1-benzopyran-2-one (47.8% inhibition at 0.01 mM); Homo sapiens [Buchman 2017]
- 4-methyl-7-[(3-methylbut-2-en-1-yl)oxy]-2H-1-benzopyran-2-one (61.7% inhibition at 0.01 mM); Homo sapiens [Buchman 2017]
- 4-methyl-7-[(prop-2-en-1-yl)oxy]-2H-1-benzopyran-2-one (64.5% inhibition at 0.01 mM); Homo sapiens [Buchman 2017]
- 5-benzyl-2,3-dimethyl-7H-furo[3,2-g][1]benzopyran-7-one (43.0% inhibition at 0.01 mM); Homo sapiens [Buchman 2017]
- 5-methyl-2-[(3-oxobutan-2-yl)oxy]-7H-furo[3,2-g][1]benzopyran-7-one (31.3% inhibition at 0.01 mM); Homo sapiens [Buchman 2017]
- 6-benzyl-3,5-dimethyl-7H-furo[3,2-g][1]benzopyran-7-one (12.6% inhibition at 0.01 mM; 41.5% inhibition at 0.01 mM); Homo sapiens [Buchman 2017]
- 6-bromo-3-[(1E)-N-hydroxyethanimidoyl]-2H-1-benzopyran-2-one; Homo sapiens [Buchman 2017]
- 6-methyl-3,4-dihydro-2H,8H-benzo[1,2-b:5,4-b']dipyran-2,8-dione (34.8% inhibition at 0.01 mM); Homo sapiens [Buchman 2017]
- 7-(2-oxopropoxy)-2H-1-benzopyran-2-one (7.6% inhibition at 0.01 mM); Homo sapiens [Buchman 2017]
- 7-(diethylamino)-4-methyl-2H-1-benzopyran-2-one (85.7% inhibition at 0.01 mM); Homo sapiens [Buchman 2017]
- 7-methoxy-4-methyl-2H-1-benzopyran-2-one (19.8% inhibition at 0.01 mM); Homo sapiens [Buchman 2017]
- 8,9-dimethyl-2,3-dihydrocyclopenta[c]furo[3,2-g][1]benzopyran-4(1H)-one (49.2% inhibition at 0.01 mM); Homo sapiens [Buchman 2017]
- 8-[[4-(3-furoyl)-1-piperazinyl]methyl]-1,3-dimethyl-7-(3-methylbutyl)-3,7-dihydro-1H-purine-2,6-dione i.e. CM026, 75.22% inhibition at 0.01 mM at pH 7.5, 25°C at pH 7.5, 25°C; Homo sapiens [Ma 2020]
- 9,10-dimethyl-1,2,3,4-tetrahydro-5H-6,8-dioxacyclopenta[b]phenanthren-5-one (43.7% inhibition at 0.01 mM); Homo sapiens [Buchman 2017]
- 9,10-dimethyl-5H-6,8-dioxacyclopenta[b]phenanthren-5-one (17.6% inhibition at 0.01 mM); Homo sapiens [Buchman 2017]
- [(4-methyl-2-oxo-2H-1-benzopyran-7-yl)oxy]acetonitrile (64.3% inhibition at 0.01 mM); Homo sapiens [Buchman 2017]
- [(5E)-2,4-dioxo-5-([4-[(4-oxo-3-phenyl-3,4-dihydroquinazolin-2-yl)methoxy]phenyl]methylidene)-1,3-thiazolidin-3-yl]acetic acid (a 2,4-thiazolidinedione-3-acetic acid derivative); Homo sapiens [Jimenez 2019]
- [3-benzyl-5-(4-chlorophenyl)-1-oxopyrimido[4,5-c]quinolin-2(1H)-yl]acetic acid (a 1-oxopyrimido[4,5-c]quinoline-2-acetic acid derivative; a 1-oxopyrimido[4,5-c]quinoline-2-acetic acid derivative and a non-competitive inhibitor of ALDH1A3); Homo sapiens [Jimenez 2019]
- acetaldehyde (0.2 mM, 0.5 mM and 1.0 mM, uncompetitive inhibition); Rattus norvegicus [Leo 1989]
- acetaldehyde (60% competitive inhibition of all-trans-retinal oxidation at 0.4 mM); Mus musculus [Gagnon 2003]
- all-trans-retinal (9-cis-retinoic acid synthesis from 0.002 mM 9-cis-retinal is inhibited 50% by 0.005 mM all-trans-retinal); Rattus norvegicus [el Akawi 1994]
- all-trans-retinol (competitive); Rattus norvegicus [Bhat 1999]
- alpha,alpha'-dipyridyl (slight); Rattus norvegicus [Moffa 1970]
- apo-CRBP (IC50 0.0014 mM); Rattus norvegicus [Penzes 1997]
- Atabrine (slight, FAD reverses inhibition); Rattus norvegicus [Moffa 1970]
- beta-ionone (potent inhibitor of isoform RALDH4 activity, at 0.002 mM concentration 9-cis and 13-cis retinal oxidation is reduced by 53% and 63%, respectively); Mus musculus [Sima 2009]
- Ca2+ (50% inhibition at 0.22 mM); Xenopus laevis [Rahman 2006]
- Chloral hydrate (80% competitive inhibition of all-trans-retinal oxidation at 0.1 mM); Mus musculus [Gagnon 2003]
- Chloral hydrate (noncompetitive inhibition); Rattus norvegicus [Leo 1989]
- citral; Mus musculus [Goswami 2009]
- citral (IC50 about 0.001 mM); Rattus norvegicus [Penzes 1997]
- citral (complete inhibition at 1 mM; strongly suppress enzyme reaction); Mus musculus [Gagnon 2002]
- D-3,3',5-triiodothyronine (0.001 mM, 65% inhibition); Xenopus laevis [Yamauchi 2002]
- daidzin; Homo sapiens [Buchman 2017]
- design and synthesis of 1,3-dimethylpyrimidine-2,4-diones as potent and selective aldehyde dehydrogenase 1A1 (ALDH1A1, EC 1.2.1.36) inhibitors and comparison of inhibitory activities on different ALDH isozymes, overview. All tested compounds exhibit almost no inhibition against isozyme ALDH1A2 and show excellent selectivity toward isozyme ALDH1A1; design and synthesis of 1,3-dimethylpyrimidine-2,4-diones as potent and selective aldehyde dehydrogenase 1A1 (ALDH1A1, EC 1.2.1.36) inhibitors and comparison of inhibitory activities on different ALDH isozymes, overview. Almost all tested compounds exhibit almost no inhibition against isozyme ALDH1A2 and show excellent selectivity toward isozyme ALDH1A1; design and synthesis of 1,3-dimethylpyrimidine-2,4-diones as potent and selective aldehyde dehydrogenase 1A1 (ALDH1A1) inhibitors with glucose consumption improving activity. N-(3-(trifluoromethyl)benzyl)-N-(1,3-dimethyl-2,4-dioxo-1,2,3,4-tetrahydropyrimidin-5-yl)-3-(4-(4-isopropylbenzoyl)piperazin-1-yl)propanamide effectively improves glucose consumption in Hep-G2 cells compared to compound 1 (CM026). Cell viability assays with compounds N-(2-methylbenzyl)-N-(1,3-dimethyl-2,4-dioxo-1,2,3,4-tetrahydropyrimidin-5-yl)-3-(4-(4-isopropylbenzoyl)piperazin-1-yl)propanamide, N-(2-fluorobenzyl)-N-(1,3-dimethyl-2,4-dioxo-1,2,3,4-tetrahydropyrimidin-5-yl)-3-(4-(4-isopropylbenzoyl)piperazin-1-yl)propanamide, N-(2-chlorobenzyl)-N-(1,3-dimethyl-2,4-dioxo-1,2,3,4-tetrahydropyrimidin-5-yl)-3-(4-(4-isopropylbenzoyl)piperazin-1-yl)propanamide, N-(2-(trifluoromethyl)benzyl)-N-(1,3-dimethyl-2,4-dioxo-1,2,3,4-tetrahydropyrimidin-5-yl)-3-(4-(4-isopropylbenzoyl)piperazin-1-yl)propanamide, and N-(3-(trifluoromethyl)benzyl)-N-(1,3-dimethyl-2,4-dioxo-1,2,3,4-tetrahydropyrimidin-5-yl)-3-(4-(4-isopropylbenzoyl)piperazin-1-yl)propanamide in Hep-G2 cells. Comparison of inhibitory activities on different ALDH isozymes, overview; Homo sapiens [Ma 2020]
- dichloro-all-trans-retinone (irreversible inhibitor that effectively inhibits isoform RALDH1 in the nanomolar range. I.e. (3E,5E,7E,9E)-1,1-dichloro-4,8-dimethyl-10-(2,6,6-trimethylcyclohex-1-en-1-yl)deca-3,5,7,9-tetraen-2-one; irreversible inhibitor that effectively inhibits isoforms RALDH2 in the nanomolar range. I.e. (3E,5E,7E,9E)-1,1-dichloro-4,8-dimethyl-10-(2,6,6-trimethylcyclohex-1-en-1-yl)deca-3,5,7,9-tetraen-2-one; irreversible inhibitor that effectively inhibits isoforms RALDH3 in the nanomolar range. I.e. (3E,5E,7E,9E)-1,1-dichloro-4,8-dimethyl-10-(2,6,6-trimethylcyclohex-1-en-1-yl)deca-3,5,7,9-tetraen-2-one); Gallus gallus [BRENDA reference 762796]
- dichloro-all-trans-retinone (irreversible inhibitor that effectively inhibits isoform RALDH2 in the nanomolar range. I.e. (3E,5E,7E,9E)-1,1-dichloro-4,8-dimethyl-10-(2,6,6-trimethylcyclohex-1-en-1-yl)deca-3,5,7,9-tetraen-2-one); Homo sapiens [BRENDA reference 762796]
- diethylaminobenzaldehyde (DEAB, an ALDH1A1 inhibitor which competitively binds to the aldehyde-binding pocket of ALDH1A1 and completely inhibits the aldehyde oxidation activity of the enzyme at 0.01 mM, but has no effect on the GSH/DHLA-dependent NAD+-reduction activity); Homo sapiens [Wang 2017]
- dimethyl ampal thiolester; Homo sapiens [Bui 2021]
- Disulfiram (0.01 mM); Homo sapiens [Marchitti 2007]
- Disulfiram (0.2 mM, 58% inhibition); Xenopus laevis [Yamauchi 2002]
- Disulfiram (20 mM); Rattus norvegicus [Leo 1989]
- estrogen (downregulates Raldh1 expression in the uterine glandular epithelium); Mus musculus [Ruehl 2006]
- ethanol (competitive inhibition); Xenopus laevis [Kot-Leibovich 2009]
- ethyl ([4-oxo-3-[3-(pyrrolidin-1-yl)propyl]-3,4-dihydro[1]benzothieno[3,2-d]pyrimidin-2-yl]sulfanyl)acetate i.e. CM37; Homo sapiens [Ma 2020]
- FeCl3; Rattus norvegicus [Moffa 1970]
- L-thyroxine (0.001 mM, 64% inhibition); Xenopus laevis [Yamauchi 2002]
- Mg2+ (4 mM Mg2+ inhibits 9-cis retinal oxidation by isoform RALDH4 by 30%); Mus musculus [Sima 2009]
- Mg2+ (50% inhibition at 0.035 mM); Xenopus laevis [Rahman 2006]
- Mg2+ (about 50% inhibition of all-trans- and 9-cis-retinal oxidation above 1 mM); Mus musculus [Gagnon 2003]
- Mg2+ (at 30 mM Mg2+, significant inhibition of activity is shown for isoform RALDH1; at 30 mM Mg2+, significant inhibition of activity is shown for isoform RALDH2); Homo sapiens [Bui 2021]
- Mg2+ (inhibits the aldehyde dehydrogenase activity of ALDH1A1 by inhibiting the dissociation of NADH from the enzyme); Homo sapiens [Wang 2017]

References:
[Moffa 1970] Moffa, D.J.; Lotspeich, F.J.; Krause, R.F. Preparation and properties of retinal-oxidizing enzyme from rat intestinal mucosa (1970), J. Biol. Chem., 245, 439-447.
[Leo 1989] Leo, M.A.; Kim, C.I.; Lowe, N.; Lieber, C.S. Increased hepatic retinal dehydrogenase activity after phenobarbital and ethanol administration (1989), Biochem. Pharmacol., 38, 97-103.
[el Akawi 1994] el Akawi, Z.; Napoli, J.L. Rat liver cytosolic retinal dehydrogenase: comparison of 13-cis-, 9-cis-, and all-trans-retinal as substrates and effects of cellular retinoid-binding proteins and retinoic acid on activity (1994), Biochemistry, 33, 1938-1943.
[Bhat 1999] Bhat, P.V.; Samaha, H. Kinetic properties of the human liver cytosolic aldehyde dehydrogenase for retinal isomers (1999), Biochem. Pharmacol., 57, 195-197.
[Gagnon 2002] Gagnon, I.; Duester, G.; Bhat, P.V. Kinetic analysis of mouse retinal dehydrogenase type-2 (RALDH2) for retinal substrates (2002), Biochim. Biophys. Acta, 1596, 156-162.
[Penzes 1997] Penzes, P.; Wang, X.; Napoli, J.L. Enzymic characteristics of retinal dehydrogenase type I expressed in Escherichia coli (1997), Biochim. Biophys. Acta, 1342, 175-181.
[Labrecque 1993] Labrecque, J.; Bhat, P.V.; Lacroix, A. Purification and partial characterization of a rat kidney aldehyde dehydrogenase that oxidizes retinal to retinoic acid (1993), Biochem. Cell Biol., 71, 85-89.
[Posch 1992] Posch, K.C.; Burns, R.D; Napoli, J.L. Biosynthesis of all-trans-retinoic acid from retinal. Recognition of retinal bound to cellular retinol binding protein (type I) as substrate by a purified cytosolic dehydrogenase (1992), J. Biol. Chem., 267, 19676-19682.
[Mey 2003] Mey, J.; Babiuk, R.P.; Clugston, R.; Zhang, W.; Greer, J.J. Retinal dehydrogenase-2 is inhibited by compounds that induce congenital diaphragmatic hernias in rodents (2003), Am. J. Pathol., 162, 673-679.
[Gagnon 2003] Gagnon, I.; Duester, G.; Bhat, P.V. Enzymatic characterization of recombinant mouse retinal dehydrogenase type 1 (2003), Biochem. Pharmacol., 65, 1685-1690.
[Bateman 2003] Bateman, O.A.; Purkiss, A.G.; van Montfort, R.; Slingsby, C.; Graham, C.; Wistow, G. Crystal structure of eta-crystallin: adaptation of a class 1 aldehyde dehydrogenase for a new role in the eye lens (2003), Biochemistry, 42, 4349-4356.
[Duester 2003] Duester, G.; Mic, F.A.; Molotkov, A. Cytosolic retinoid dehydrogenases govern ubiquitous metabolism of retinol to retinaldehyde followed by tissue-specific metabolism to retinoic acid (2003), Chem. Biol. Interact., 143-144, 201-210.
[Yamauchi 2002] Yamauchi, K.; Nakajima, J. Effect of coenzymes and thyroid hormones on the dual activities of Xenopus cytosolic thyroid-hormone-binding protein (xCTBP) with aldehyde dehydrogenase activity (2002), Eur. J. Biochem., 269, 2257-2264.
[Sladek 2003] Sladek, N.E. Human aldehyde dehydrogenases: Potential pathological, pharmacological, and toxicological impact (2003), J. Biochem. Mol. Toxicol., 17, 7-23.
[Montplaisir 2002] Montplaisir, V.; Lan, N.C.; Guimond, J.; Savineau, C.; Bhat, P.V.; Mader, S. Recombinant class I aldehyde dehydrogenases specific for all-trans- or 9-cis-retinal (2002), J. Biol. Chem., 277, 17486-17492.
[BRENDA reference 656159] BRENDA reference 656159 
[Bordelon 2004] Bordelon, T.; Montegudo, S.K.; Pakhomova, S.; Oldham, M.L.; Newcomer, M.E. A disorder to order transition accompanies catalysis in retinaldehyde dehydrogenase type II (2004), J. Biol. Chem., 279, 43085-43091.
[Moreb 2005] Moreb, J.S.; Gabr, A.; Vartikar, G.R.; Gowda, S.; Zucali, J.R.; Mohuczy, D. Retinoic acid down-regulates aldehyde dehydrogenase and increases cytotoxicity of 4-hydroperoxycyclophosphamide and acetaldehyde (2005), J. Pharmacol. Exp. Ther., 312, 339-345.
[Dupe 2003] Dupe, V.; Matt, N.; Garnier, J.M.; Chambon, P.; Mark, M.; Ghyselinck, N.B. A newborn lethal defect due to inactivation of retinaldehyde dehydrogenase type 3 is prevented by maternal retinoic acid treatment (2003), Proc. Natl. Acad. Sci. USA, 100, 14036-14041.
[Everts 2005] Everts, H.B.; Sundberg, J.P.; Ong, D.E. Immunolocalization of retinoic acid biosynthesis systems in selected sites in rat (2005), Exp. Cell Res., 308, 309-319.
[Graham 2006] Graham, C.E.; Brocklehurst, K.; Pickersgill, R.W.; Warren, M.J. Characterization of retinaldehyde dehydrogenase 3 (2006), Biochem. J., 394, 67-75.
[Fujiwara 2006] Fujiwara, K.; Maekawa, F.; Kikuchi, M.; Takigami, S.; Yada, T.; Yashiro, T. Expression of retinaldehyde dehydrogenase (RALDH)2 and RALDH3 but not RALDH1 in the developing anterior pituitary glands of rats (2006), Cell Tissue Res., 328, 129-135.
[Molotkov 2005] Molotkov, A.; Molotkova, N.; Duester, G. Retinoic acid generated by Raldh2 in mesoderm is required for mouse dorsal endodermal pancreas development (2005), Dev. Dyn., 232, 950-957.
[Vermot 2005] Vermot, J.; Schuhbaur, B.; Le Mouellic, H.; McCaffery, P.; Garnier, J.M.; Hentsch, D.; Brulet, P.; Niederreither, K.; Chambon, P.; Dolle, P.; Le Roux, I. Retinaldehyde dehydrogenase 2 and Hoxc8 are required in the murine brachial spinal cord for the specification of Lim1+ motoneurons and the correct distribution of Islet1+ motoneurons (2005), Development, 132, 1611-1621.
[Ribes 2006] Ribes, V.; Wang, Z.; Dolle, P.; Niederreither, K. Retinaldehyde dehydrogenase 2 (RALDH2)-mediated retinoic acid synthesis regulates early mouse embryonic forebrain development by controlling FGF and sonic hedgehog signaling (2006), Development, 133, 351-361.
[Huq 2006] Huq, M.D.; Tsai, N.P.; Gupta, P.; Wei, L.N. Regulation of retinal dehydrogenases and retinoic acid synthesis by cholesterol metabolites (2006), EMBO J., 25, 3203-3213.
[Kim 2005] Kim, Y.H.; Arnold, A.P. Distribution and onset of retinaldehyde dehydrogenase (zRalDH) expression in zebra finch brain: lack of sex difference in HVC and RA at early posthatch ages (2005), J. Neurobiol., 65, 260-268.
[Ruehl 2006] Ruehl, R.; Fritzsche, B.; Vermot, J.; Niederreither, K.; Neumann, U.; Schmidt, A.; Schweigert, F.J.; Dolle, P. Regulation of expression of the retinoic acid-synthesising enzymes retinaldehyde dehydrogenases in the uteri of ovariectomised mice after treatment with oestrogen, gestagen and their combination (2006), Reprod. Fertil. Dev., 18, 339-345.
[Rahman 2006] Rahman, F.B.; Yamauchi, K. Uncompetitive inhibition of Xenopus laevis aldehyde dehydrogenase 1A1 by divalent cations (2006), Zool. Sci., 23, 239-244.
[Belyaeva 2008] Belyaeva, O.V.; Korkina, O.V.; Stetsenko, A.V.; Kedishvili, N.Y. Human retinol dehydrogenase 13 (RDH13) is a mitochondrial short-chain dehydrogenase/reductase with a retinaldehyde reductase activity (2008), FEBS J., 275, 138-147.
[Marchitti 2007] Marchitti, S.A.; Deitrich, R.A.; Vasiliou, V. Neurotoxicity and metabolism of the catecholamine-derived 3,4-dihydroxyphenylacetaldehyde and 3,4-dihydroxyphenylglycolaldehyde: the role of aldehyde dehydrogenase (2007), Pharmacol. Rev., 59, 125-150.
[Alnouti 2008] Alnouti, Y.; Klaassen, C.D. Tissue distribution, ontogeny, and regulation of aldehyde dehydrogenase (Aldh) enzymes mRNA by prototypical microsomal enzyme inducers in mice (2008), Toxicol. Sci., 101, 51-64.
[Kern 2007] Kern, J.; Schrage, K.; Koopmans, G.C.; Joosten, E.A.; McCaffery, P.; Mey, J. Characterization of retinaldehyde dehydrogenase-2 induction in NG2-positive glia after spinal cord contusion injury (2007), Int. J. Dev. Neurosci., 25, 7-16.
[Golz 2008] Golz, S.; Muehleisen, T.; Schulte, D.; Mey, J. Regulation of RALDH-1, RALDH-3 and CYP26A1 by transcription factors cVax/Vax2 and Tbx5 in the embryonic chick retina (2008), Int. J. Dev. Neurosci., 26, 435-445.
[Shimazaki 2007] Shimazaki, Y.; Kuroda, T. Direct analysis of retinal dehydrogenase activity on an electroblotting membrane following separation by non-denaturing two-dimensional electrophoresis (2007), J. Chromatogr. B, 860, 180-184.
[Sima 2009] Sima, A.; Parisotto, M.; Mader, S.; Bhat, P.V. Kinetic characterization of recombinant mouse retinal dehydrogenase types 3 and 4 for retinal substrates (2009), Biochim. Biophys. Acta, 1790, 1660-1664.
[Goswami 2009] Goswami, S.; Angkasekwinai, P.; Shan, M.; Greenlee, K.J.; Barranco, W.T.; Polikepahad, S.; Seryshev, A.; Song, L.Z.; Redding, D.; Singh, B.; Sur, S.; Woodruff, P.; Dong, C.; Corry, D.B.; Kheradmand, F. Divergent functions for airway epithelial matrix metalloproteinase 7 and retinoic acid in experimental asthma (2009), Nat. Immunol., 10, 496-503.
[Elizondo 2009] Elizondo, G.; Medina-Diaz, I.M.; Cruz, R.; Gonzalez, F.J.; Vega, L. Retinoic acid modulates retinaldehyde dehydrogenase 1 gene expression through the induction of GADD153-C/EBPbeta interaction (2009), Biochem. Pharmacol., 77, 248-257.
[Kot-Leibovich 2009] Kot-Leibovich, H.; Fainsod, A. Ethanol induces embryonic malformations by competing for retinaldehyde dehydrogenase activity during vertebrate gastrulation (2009), Dis. Model. Mech., 2, 295-305.
[Fujiwara 2009] Fujiwara, K.; Kikuchi, M.; Horiguchi, K.; Kusumoto, K.; Kouki, T.; Kawanishi, K.; Yashiro, T. Estrogen receptor alpha regulates retinaldehyde dehydrogenase 1 expression in rat anterior pituitary cells (2009), Endocr. J., 56, 963-973.
[Bchini 2013a] Bchini, R.; Vasiliou, V.; Branlant, G.; Talfournier, F.; Rahuel-Clermont, S. Retinoic acid biosynthesis catalyzed by retinal dehydrogenases relies on a rate-limiting conformational transition associated with substrate recognition (2013), Chem. Biol. Interact., 202, 78-84.
[Wang 2011] Wang, C.; Kane, M.A.; Napoli, J.L. Multiple retinol and retinal dehydrogenases catalyze all-trans-retinoic acid biosynthesis in astrocytes (2011), J. Biol. Chem., 286, 6542-6553.
[Bchini 2013b] Bchini, R.; Vasiliou, V.; Branlant, G.; Talfournier, F.; Rahuel-Clermont, S. Retinoic acid biosynthesis catalyzed by retinal dehydrogenases relies on a rate-limiting conformational transition associated with substrate recognition (2013), Chem. Biol. Interact., 202, 78-84 .
[Zhang 2015] Zhang, M.; Liu, C.; Hu, M.Y.; Zhang, J.; Xu, P.; Li, F.; Zhong, Z.Y.; Liu, L.; Liu, X.D. High-fat diet enhanced retinal dehydrogenase activity, but suppressed retinol dehydrogenase activity in liver of rats (2015), J. Pharmacol. Sci., 127, 430-438 .
[Ito 2014] Ito, K.; Zolfaghari, R.; Hao, L.; Ross, A.C. Inflammation rapidly modulates the expression of ALDH1A1 (RALDH1) and vimentin in the liver and hepatic macrophages of rats in vivo (2014), Nutr. Metab., 11, 54 .
[Ma 2020] Ma, Z.; Jiang, L.; Li, G.; Liang, D.; Li, L.; Liu, L.; Jiang, C. Design, synthesis of 1,3-dimethylpyrimidine-2,4-diones as potent and selective aldehyde dehydrogenase 1A1 (ALDH1A1) inhibitors with glucose consumption improving activity (2020), Bioorg. Chem., 101, 103971 .
[BRENDA reference 762796] BRENDA reference 762796 
[Bui 2021] Bui, T.B.C.; Nosaki, S.; Kokawa, M.; Xu, Y.; Kitamura, Y.; Tanokura, M.; Hachimura, S.; Miyakawa, T. Evaluation of spice and herb as phyto-derived selective modulators of human retinaldehyde dehydrogenases using a simple in vitro method (2021), Biosci. Rep., 41, BSR20210491 .
[Jimenez 2019] Jimenez, R.; Pequerul, R.; Amor, A.; Lorenzo, J.; Metwally, K.; Aviles, F.X.; Pares, X.; Farres, J. Inhibitors of aldehyde dehydrogenases of the 1A subfamily as putative anticancer agents kinetic characterization and effect on human cancer cells (2019), Chem. Biol. Interact., 306, 123-130 .
[Farazuddin 2019] Farazuddin, M.; Goel, R.R.; Kline, N.J.; Landers, J.J.; O'Konek, J.J.; Baker, J.R. Nanoemulsion adjuvant augments retinaldehyde dehydrogenase activity in dendritic cells via MyD88 pathway (2019), Front. Immunol., 10, 916 .
[Jung 2017] Jung, K.; Hong, S.H.; Ngo, H.P.; Ho, T.H.; Ahn, Y.J.; Oh, D.K.; Kang, L.W. Crystal structures of an atypical aldehyde dehydrogenase having bidirectional oxidizing and reducing activities (2017), Int. J. Biol. Macromol., 105, 816-824 .
[Thangavelu 2019] Thangavelu, G.; Lee, Y.C.; Loschi, M.; Schaechter, K.M.; Feser, C.J.; Koehn, B.H.; Nowak, E.C.; Zeiser, R.; Serody, J.S.; Murphy, W.J.; Munn, D.H.; Chambon, P.; Noelle, R.J.; Blazar, B.R. Dendritic cell expression of retinal aldehyde dehydrogenase-2 controls graft-versus-host disease lethality (2019), J. Immunol., 202, 2795-2805 .
[Buchman 2017] Buchman, C.D.; Hurley, T.D. Inhibition of the aldehyde dehydrogenase 1/2 family by psoralen and coumarin derivatives (2017), J. Med. Chem., 60, 2439-2455 .
[Wang 2017] Wang, B.; Chen, X.; Wang, Z.; Xiong, W.; Xu, T.; Zhao, X.; Cao, Y.; Guo, Y.; Li, L.; Chen, S.; Huang, S.; Wang, X.; Fang, M.; Shen, Z. Aldehyde dehydrogenase 1A1 increases NADH levels and promotes tumor growth via glutathione/dihydrolipoic acid-dependent NAD+ reduction (2017), Oncotarget, 8, 67043-67055 .
[Park 2017] Park, J.W.; Jung, K.H.; Lee, J.H.; Moon, S.H.; Cho, Y.S.; Lee, K.H. Inhibition of aldehyde dehydrogenase 1 enhances the cytotoxic effect of retinaldehyde on A549 cancer cells (2017), Oncotarget, 8, 99382-99393 .
[BRENDA reference 763752] BRENDA reference 763752